[deoxyhypusine synthase]-N-(4-aminobutylidene)-L-lysine (cpd42456) in ModelSEED biochemistry

Formed in:
- Dehydrospermidine + [deoxyhypusine synthase]-L-lysine <=> 1,3-Propanediamine + [deoxyhypusine synthase]-N-(4-aminobutylidene)-L-lysine (rxn53397)
Consumed in:
- [eIF5A protein]-L-lysine + [deoxyhypusine synthase]-N-(4-aminobutylidene)-L-lysine <=> [deoxyhypusine synthase]-L-lysine + [eIF5A protein]-N-(4-aminobutylidene)-L-lysine (rxn53398)